An enzyme

Reaction
4-hydroxybenzoate + NADPH + H+ + O2 = 3,4-dihydroxybenzoate + NADP+ + H2O

Reactions in KEGG
4-Hydroxybenzoate + Oxygen + NADPH + H+ <=> 3,4-Dihydroxybenzoate + NADP+ + H2O (R01298)

Substrates
4-hydroxybenzoate; NADPH; H+; O2

Products
3,4-dihydroxybenzoate; NADP+; H2O

Pathways
Benzoate degradation (map00362)
Metabolic pathways (map01100)
Microbial metabolism in diverse environments (map01120)

Name of this enzyme: 4-hydroxybenzoate 3-monooxygenase
EC 1.14.13.2
Class: Oxidoreductases > Acting on paired donors, with incorporation or reduction of molecular oxygen > With NADH or NADPH as one donor, and incorporation of one atom of oxygen into the other donor
Systematic name: 4-hydroxybenzoate,NADPH:oxygen oxidoreductase (3-hydroxylating)
Also called: p-hydroxybenzoate hydrolyase; p-hydroxybenzoate hydroxylase; 4-hydroxybenzoate 3-hydroxylase; 4-hydroxybenzoate monooxygenase; 4-hydroxybenzoic hydroxylase; p-hydroxybenzoate-3-hydroxylase; p-hydroxybenzoic acid hydrolase; p-hydroxybenzoic acid hydroxylase; p-hydroxybenzoic hydroxylase

Comment
A flavoprotein (FAD). Most enzymes from Pseudomonas are highly specific for NADPH (cf. EC 1.14.13.33 4-hydroxybenzoate 3-monooxygenase [NAD(P)H]).

Orthologs
p-hydroxybenzoate 3-monooxygenase (pobA, K00481)

History
EC 1.14.13.2 created 1972, modified 1999

References
Hosokawa K and Stanier RY. Crystallization and properties of p-hydroxybenzoate hydroxylase from Pseudomonas putida. J Biol Chem 241:2453-60 (1966) PMID:4380381
Howell LG et al. Purification and properties of p-hydroxybenzoate hydroxylase from Pseudomonas fluorescens. J Biol Chem 247:4340-50 (1972) PMID:4402514
Spector T and Massey V. Studies on the effector specificity of p-hydroxybenzoate hydroxylase from Pseudomonas fluorescens. J Biol Chem 247:4679-87 (1972) PMID:4402938
Spector T and Massey V. p-Hydroxybenzoate hydroxylase from Pseudomonas fluorescens. Evidence for an oxygenated flavin intermediate. J Biol Chem 247:5632-6 (1972) PMID:4403446
Spector T and Massey V. p-Hydroxybenzoate hydroxylase from Pseudomonas fluorescens. Reactivity with oxygen. J Biol Chem 247:7123-7 (1972) PMID:4404745
Seibold B et al. 4-Hydroxybenzoate hydroxylase from Pseudomonas sp. CBS3. Purification, characterization, gene cloning, sequence analysis and assignment of structural features determining the coenzyme specificity. Eur J Biochem 239:469-78 (1996) PMID:8706756
